RHEA:12753: glycerol 2-dehydrogenase (NADP(+))

Enzyme classification: EC 1.1.1.156, glycerol 2-dehydrogenase (NADP(+))
Equation: glycerol + NADP(+) = dihydroxyacetone + NADPH + H(+)
Participants:
- glycerol: CHEBI:17754; formula C3H8O3, charge 0; SMILES OCC(O)CO
- NADP(+) [NADP(3−)]: CHEBI:58349; formula C21H25N7O17P3, charge -3; SMILES NC(=O)c1ccc[n+]([C@@H]2O[C@H](COP(=O)([O-])OP(=O)([O-])OC[C@H]3O[C@@H](n4cnc5c(N)ncnc54)[C@H](OP(=O)([O-])[O-])[C@@H]3O)[C@@H](O)[C@H]2O)c1
- dihydroxyacetone: CHEBI:16016; formula C3H6O3, charge 0; SMILES O=C(CO)CO
- NADPH [NADPH(4−)]: CHEBI:57783; formula C21H26N7O17P3, charge -4; SMILES NC(=O)C1=CN([C@@H]2O[C@H](COP(=O)([O-])OP(=O)([O-])OC[C@H]3O[C@@H](n4cnc5c(N)ncnc54)[C@H](OP(=O)([O-])[O-])[C@@H]3O)[C@@H](O)[C@H]2O)C=CC1
- H(+) [hydron]: CHEBI:15378; formula H, charge 1; SMILES [H+]
Reaction SMILES (left to right): OCC(O)CO.NC(=O)C1=CC=C[N+]([C@@H]2O[C@H](COP(=O)([O-])OP(=O)([O-])OC[C@H]3O[C@@H](N4C=NC5=C4N=CN=C5N)[C@H](OP(=O)([O-])[O-])[C@@H]3O)[C@@H](O)[C@H]2O)=C1>>O=C(CO)CO.NC(=O)C1=CN([C@@H]2O[C@H](COP(=O)([O-])OP(=O)([O-])OC[C@H]3O[C@@H](N4C=NC5=C4N=CN=C5N)[C@H](OP(=O)([O-])[O-])[C@@H]3O)[C@@H](O)[C@H]2O)C=CC1.[H+]
Status: approved, chemically balanced.
Gene Ontology function: GO:0047953 glycerol 2-dehydrogenase (NADP+) activity
Cross-references: MetaCyc GLYCEROL-2-DEHYDROGENASE-NADP%2b-RXN; KEGG R01039
Specific form of: glycerol + A = dihydroxyacetone + AH2 (RHEA:17493)

Enzymes curated in Swiss-Prot (2 proteins, 2 organisms):
- Saccharomyces cerevisiae (strain ATCC 204508 / S288c) (Baker's yeast): GCY1, Glycerol 2-dehydrogenase (NADP(+)) (P14065; experimental; PMID:10818358, PMID:11306085, PMID:17140678, PMID:23770562)
- Trichoderma reesei (Filamentous fungus) (Hypocrea jecorina): gld2, Glycerol 2-dehydrogenase (NADP(+)) (Q0GYU4; experimental; PMID:16930134)

Literature: PMID:17140678, PMID:16930134, PMID:23770562, PMID:10818358, PMID:4146296, PMID:11306085
